Functional roles, each with the reactions it catalyses.

Leucine dehydrogenase (EC 1.4.1.9)
  H2O + NAD + L-Leucine <=> NADH + NH3 + H+ + 4MOP (rxn00804)
  H2O + NAD + L-Valine <=> NADH + NH3 + H+ + 3-Methyl-2-oxobutanoate (rxn01045)
  H2O + NAD + L-Isoleucine <=> NADH + NH3 + H+ + 3MOP (rxn01573)
Branched-chain alpha-keto acid dehydrogenase, E1 component, alpha subunit (EC 1.2.4.4)
  TPP + H+ + 3-Methyl-2-oxobutanoate <=> CO2 + 2-Methyl-1-hydroxypropyl-TPP (rxn07430)
  Lipoamide + 2-Methyl-1-hydroxypropyl-TPP <=> TPP + S-(2-Methylpropionyl)-dihydrolipoamide (rxn07431)
  TPP + H+ + 4MOP <=> CO2 + 3-Methyl-1-hydroxybutyl-TPP (rxn07432)
  Lipoamide + 3-Methyl-1-hydroxybutyl-TPP <=> TPP + H+ + S-(3-Methylbutanoyl)-dihydrolipoamide-E (rxn07433)
  TPP + H+ + 3MOP <=> CO2 + 2-Methyl-1-hydroxybutyl-TPP (rxn07434)
  Lipoamide + 2-Methyl-1-hydroxybutyl-TPP <=> TPP + H+ + S-(2-Methylbutanoyl)-dihydrolipoamide-E (rxn07435)
Branched-chain alpha-keto acid dehydrogenase, E1 component, beta subunit (EC 1.2.4.4)
  TPP + H+ + 3-Methyl-2-oxobutanoate <=> CO2 + 2-Methyl-1-hydroxypropyl-TPP (rxn07430)
  Lipoamide + 2-Methyl-1-hydroxypropyl-TPP <=> TPP + S-(2-Methylpropionyl)-dihydrolipoamide (rxn07431)
  TPP + H+ + 4MOP <=> CO2 + 3-Methyl-1-hydroxybutyl-TPP (rxn07432)
  Lipoamide + 3-Methyl-1-hydroxybutyl-TPP <=> TPP + H+ + S-(3-Methylbutanoyl)-dihydrolipoamide-E (rxn07433)
  TPP + H+ + 3MOP <=> CO2 + 2-Methyl-1-hydroxybutyl-TPP (rxn07434)
  Lipoamide + 2-Methyl-1-hydroxybutyl-TPP <=> TPP + H+ + S-(2-Methylbutanoyl)-dihydrolipoamide-E (rxn07435)
Branched-chain amino acid aminotransferase (EC 2.6.1.42)
  2-Oxoglutarate + L-Leucine <=> L-Glutamate + 4MOP (rxn00806)
  2-Oxoglutarate + L-Valine <=> L-Glutamate + 3-Methyl-2-oxobutanoate (rxn00903)
  2-Oxoglutarate + L-Isoleucine <=> L-Glutamate + 3MOP (rxn01575)
Isovaleryl-CoA dehydrogenase (EC 1.3.99.10)
  Crotonyl-CoA + FADH2 => FAD + Butyryl-CoA (rxn00872)
  FADH2 + Dimethylacryloyl-CoA => FAD + Isovaleryl-CoA (rxn02866)
Dihydrolipoamide dehydrogenase (EC 1.8.1.4)
  NAD + Dihydrolipoamide <=> NADH + H+ + Lipoamide (rxn01241)
  NAD + Dihydrolipolprotein <=> NADH + H+ + Lipoylprotein (rxn06493)
Dihydrolipoamide dehydrogenase of branched-chain alpha-keto acid dehydrogenase (EC 1.8.1.4)
  NAD + Dihydrolipoamide <=> NADH + H+ + Lipoamide (rxn01241)
3-hydroxy-3-methylglutaryl-coenzyme A reductase (EC 1.1.1.34)
  2 NADP + CoA + Mevalonic acid <=> 2 NADPH + 2 H+ + HMG-CoA (rxn01501)
Hydroxymethylglutaryl-CoA lyase (EC 4.1.3.4)
  HMG-CoA <=> Acetyl-CoA + Acetoacetate (rxn00991)
Succinyl-CoA:3-ketoacid-coenzyme A transferase subunit A (EC 2.8.3.5)
  Succinyl-CoA + Acetoacetate <=> Succinate + Acetoacetyl-CoA (rxn00290)
Succinyl-CoA:3-ketoacid-coenzyme A transferase subunit B (EC 2.8.3.5)
  Succinyl-CoA + Acetoacetate <=> Succinate + Acetoacetyl-CoA (rxn00290)
Hydroxymethylglutaryl-CoA synthase (EC 2.3.3.10)
  H2O + Acetyl-CoA + Acetoacetyl-CoA => CoA + H+ + HMG-CoA (rxn01454)
Methylglutaconyl-CoA hydratase (EC 4.2.1.18)
  HMG-CoA <=> H2O + 3-Methylglutaconyl-CoA (rxn01504)
Biotin carboxylase of methylcrotonyl-CoA carboxylase (EC 6.3.4.14)
  ATP + H2CO3 + Dimethylacryloyl-CoA <=> ADP + Phosphate + H+ + 3-Methylglutaconyl-CoA (rxn02889)
Methylcrotonyl-CoA carboxylase biotin-containing subunit (EC 6.4.1.4)
  ATP + H2CO3 + Dimethylacryloyl-CoA <=> ADP + Phosphate + H+ + 3-Methylglutaconyl-CoA (rxn02889)
Methylcrotonyl-CoA carboxylase carboxyl transferase subunit (EC 6.4.1.4)
  ATP + H2CO3 + Dimethylacryloyl-CoA <=> ADP + Phosphate + H+ + 3-Methylglutaconyl-CoA (rxn02889)
Branched-chain acyl-CoA dehydrogenase (EC 1.3.99.12)
  FADH2 + Methacrylyl-CoA => FAD + Isobutyryl-CoA (rxn01924)
  FADH2 + Tiglyl-CoA => FAD + 2-Methylbutyryl-CoA (rxn02270)
Dihydrolipoamide acyltransferase component of branched-chain alpha-keto acid dehydrogenase complex (EC 2.3.1.168)
  Dihydrolipoamide + Isobutyryl-CoA <=> CoA + S-(2-Methylpropionyl)-dihydrolipoamide (rxn01925)
  Dihydrolipoamide + 2-Methylbutyryl-CoA <=> CoA + H+ + S-(2-Methylbutanoyl)-dihydrolipoamide-E (rxn06335)
  Dihydrolipoamide + Isovaleryl-CoA <=> CoA + H+ + S-(3-Methylbutanoyl)-dihydrolipoamide-E (rxn06586)
Acetoacetyl-CoA synthetase (EC 6.2.1.16)
  ATP + CoA + Acetoacetate <=> PPi + AMP + Acetoacetyl-CoA (rxn00988)

The SEED subsystem above is Leucine Degradation and HMG-CoA Metabolism.
Class: Amino Acids and Derivatives > Branched-chain amino acids